Organism: Rattus norvegicus
Assembly: Heterodimer

Components:
pyridoxal 5'-phosphate (CHEBI:18405), 2 copies
Gad1 (Glutamate decarboxylase 1, UniProt P18088), 1 copy
Gad2 (Glutamate decarboxylase 2, UniProt Q05683), 1 copy

EC: 4.1.1.15
Evidence: physical interaction evidence used in manual assertion (ECO:0000353); intact:EBI-9397422
References: PMID 20636380

Complex: Glutamate decarboxylase 1/2 complex
Complex Portal accession: CPX-3063
Also called: DCE1-DCE2 complex; GAD1-GAD2 complex; GAD67/GAD65 complex; glutamic acid decarboxylase 1/2

An essential enzyme that catalyzes the production of the inhibitory neurotransmitter GABA (gamma-aminobutyric acid, CHEBI:16865) from glutamate (CHEBI:16015) and controls fundamental processes such as neurogenesis, synaptogenesis, movement and tissue development, and protection against neural injury. Involved in intermediary metabolism, participating in the GABA shunt, which bypasses two steps of the TCA cycle. It is estimated that GAD1-GAD2 heterodimers constitute around 28% of the total GAD activity in cerebellar membranes.

Properties: Membrane-associated, mainly through the N-terminal domain of GAD2. As well as this heterodimer, the two GAD isoforms, GAD1 and GAD2, also form homodimers (CPX-3032 & CPX-3033).

Gene Ontology: glutamate decarboxylation to succinate (GO:0006540); protein-pyridoxal-5-phosphate linkage (GO:0018352); gamma-aminobutyric acid biosynthetic process (GO:0009449); gamma-aminobutyric acid secretion, neurotransmission (GO:0061534); negative regulation of synaptic transmission, GABAergic (GO:0032229); glutamate decarboxylase complex (GO:1902793); glutamate binding (GO:0016595); neurotransmitter biosynthetic process (GO:0042136)